Increase, Inflammation leads to Oligodendrocyte death, increased
Key event relationship 3357, AOP-Wiki
Upstream event: Increase, Inflammation
Downstream event: Oligodendrocyte death, increased

Taxa (evidence): Mus musculus, Homo sapiens
Sex: Unspecific

Part of:
- Inhibition of neuropathy target esterase leading to delayed neuropathy via increased inflammation (AOP 544)

Description:
The relationship between these two events can vary depending on the type of cytokines or immune cells present in a certain tissue type, as some combinations induce cell death while others could be protective of cells. Nevertheless, inflammatory cytokines and leukocytes have been repeatedly noted to be able to enhance cell death across a variety of tissues throughout the body (Haanen & Vermes, 1995; van den Oever, Raterman, Nurmohamed, & Simsek, 2010; Göbel, et al., 2010).

Evidence collection:
Literature reviews were conducted by searching through databases including PubMed and Google Scholar. Search terms included “organophosphates”, “OPIDN”, “OPIDP”, and “delayed neuropathy” used in combination with a variety of phrases such as “enzyme inhibition”, “demyelination”, “demyelinating lesions”, “weakness”, and “endogenous substrate.” After establishment of the general outline for the AOP, search terms broadened to commonly include the words “neuropathy target esterase”, “irreversible aging”, “lysolecithin”, “lysophosphatidylcholine”, “inflammation”, “chemokines”, “surfactant”, “membrane disruption”, “oligodendrocyte susceptibility”, and “oligodendrocyte death.” Exclusion criteria included publications that focused on nervous tissue damage that did not involve changes to oligodendrocytes or myelin considering that this pathway focused on a single mechanism of a larger overall AOP network, and the goal was to specifically focus on progression of demyelination causing delayed neuropathy. Additional resources were also identified in the references of publications explored during database searches and were used to further develop KEs.

Biological plausibility:
Strong ties have been made linking inflammation and oligodendrocyte death, either through the release of toxic by-products in the inflammatory response or through upregulation of receptors that help induce apoptosis or necrosis (Khanna, Ong, Bay, & Baeg, 2015). Oligodendrocytes appear to be particularly susceptible to death from inflammation due to a multitude of factors including their tendency to upregulate Fas, interferon‐gamma (IFN-γ), and tumor necrosis factor alpha (TNF-α) receptors along with major histocompatibility complex (MHC) class I molecules which are easily detected by T cells in inflammatory environments (Patel & Balabanov, 2012). Elevated apoptosis-causing cytokines from inflammation are ligands to the same corresponding receptors that have a tendency to be upregulated on oligodendrocytes, which implies that cytokines of the inflammatory response are central figures in instigating oligodendrocyte death.

Empirical evidence:
Leukocytes are able to directly act on oligodendrocytes to stimulate cell death. Cell surface T cell receptors (TCR) and Fas ligand (FasL) on activated CD8+ and CD4+ T cells are able to directly bind to MHC class I molecules and Fas, respectively, on oligodendrocytes and lead to death by disrupting the membrane and inciting apoptosis directly (Patel & Balabanov, 2012; T cell-mediated cytotoxicity, 2001). Meanwhile, nearby macrophages can release harmful molecules such as oxygen- and nitric oxide-radicals which are particularly toxic to cellular mitochondria and contribute to injury (Patel & Balabanov, 2012; Bradl & Lassmann , 2010). In addition, elevated concentrations of certain cytokines such as TNF-α, interleukin-1 beta (IL-1β), IL-2, and IFN-γ can trigger cell death through increased binding to apoptosis-inducing receptors, as has been observed in oligodendrocyte cell lines and in animal studies (Buntinx, et al., 2004; Shi, et al., 2015; Ousman & David, 2001). Inhibition of some of these cytokines such as TNF-α in mouse cerebellar cultures resulted in finding that the reduced presence of this inflammatory mediator significantly decreased oligodendrocyte death, supporting the role it plays in the AOPxxx(535) (Di Penta, et al., 2013). As inflammation starts to occur, these key inflammatory players further potentiate each other, as both CD8+ and CD4+ T cells release additional IFN-γ, TNF-α, and TNF-β cytokines to further upregulate MHC class I molecules on oligodendrocytes and activate apoptosis receptors (Patel & Balabanov, 2012; T cell-mediated cytotoxicity, 2001).

References:
Bradl, M., & Lassmann , H. (2010). Oligodendrocytes: biology and pathology. Acta Neuropathologica, 119, 37–53.
Buntinx, M., Moreels, M., Vandenabeele, F., Lambrichts, I., Raus, J., Steels, P., . . . Ameloot, M. (2004). Cytokine-induced cell death in human oligodendroglial cell lines: I. Synergistic effects of IFN-γ and TNF-α on apoptosis. Journal of Neuroscience Research, 76(6), 834-845.
Di Penta, A., Moreno, B., Reix, S., Fernandez-Diez, B., Villanueva, M., Errea, O., . . . Villoslada, P. (2013). Oxidative Stress and Proinflammatory Cytokines Contribute to Demyelination and Axonal Damage in a Cerebellar Culture Model of Neuroinflammation. PLOS One, 8(2), e54722.
El Waly, B., Buttigieg, E., Karakus, C., Brustlein, S., & Debarbieux, F. (2020). Longitudinal Intravital Microscopy Reveals Axon Degeneration Concomitant With Inflammatory Cell Infiltration in an LPC Model of Demyelination. Frontiers in Cellular Neuroscience, 14, 165.
Göbel, K., Melzer, N., Herrmann, A. M., Schuhmann, M. K., Bittner, S., Ip, C. W., . . . Wiendl, H. (2010). Collateral Neuronal Apoptosis in CNS Gray Matter. Glia, 58(4), 469-480.
Haanen, C., & Vermes, I. (1995). Apoptosis and inflammation. Mediators of Inflammation, 4, 5-15.
Khanna, P., Ong, C., Bay, B. H., & Baeg, G. H. (2015). Nanotoxicity: An Interplay of Oxidative Stress, Inflammation and Cell Death. Nanomaterials, 5(3), 1163-1180.
McMurran, C. E., Zhao, C., & Franklin, R. J. (2019). Toxin-Based Models to Investigate Demyelination and Remyelination. In D. A. Lyons, & L. Kegel, Oligodendrocytes: Methods and Protocols (pp. 377–396). Springer.
Ousman, S. S., & David, S. (2000). Lysophosphatidylcholine induces rapid recruitment and activation of macrophages in the adult mouse spinal cord. Glia, 30(1), 92-104.
Ousman, S. S., & David, S. (2001). MIP-1α, MCP-1, GM-CSF, and TNF-α Control the Immune Cell Response That Mediates Rapid Phagocytosis of Myelin from the Adult Mouse Spinal Cord. The Journal of Neuroscience, 21(13), 4649–4656.
Patel, J., & Balabanov, R. (2012). Molecular Mechanisms of Oligodendrocyte Injury in Multiple Sclerosis and Experimental Autoimmune Encephalomyelitis. International Journal of Molecular Sciences, 13(8), 10647-10659.
Plemel, J. R., Michaels, N. J., Weishaupt, N., Caprariello, A. V., Keough, M. B., Rogers, J. A., . . . Yong, V. W. (2018). Mechanisms of lysophosphatidylcholine-induced demyelination: A primary lipid disrupting myelinopathy. Glia, 66(2), 327-347.
Shi, H., Hu, X., Leak, R. K., Shi, Y., An, C., Suenaga, J., . . . Gao, Y. (2015). Demyelination as a Rational Therapeutic Target for Ischemic or Traumatic Brain Injury. Experimental Neurology, 272, 17–25.
T cell-mediated cytotoxicity. (2001). In C. Janeway, P. Travers, M. Walport, & S. Mark, Immunobiology: The Immune System in Health and Disease. 5th edition. New York: Garland Science.
van den Oever, I. A., Raterman, H. G., Nurmohamed, M. T., & Simsek, S. (2010). Endothelial Dysfunction, Inflammation, and Apoptosis in Diabetes Mellitus. Mediators of Inflammation, 2010.